Pathway figure: Neuron-derived transthyretin modulates astrocytic glycolysis in hormone-independent manner
Paper: Neuron-derived transthyretin modulates astrocytic glycolysis in hormone-independent manner. Alina Zawiślak, et al. Oncotarget. 2017 Dec 5;8(63):106625-106638. PMC5739761, F7

Caption: Interaction of TTR with its receptor (TTR-R) triggers signaling cascade leading to stimulation of glucose metabolism in astrocytes. TTR activates CREB via the cAMP/PKA pathway which results in upregulation of PK and PFK expression. The action of TTR is antagonized by the PI3K/AKT pathway, by inhibition of GSK3 activity.
